cui_kaandorp_2006 (CellML model, repository ModelEngineering/ExplorerSB)

Publication: PMID 16445978

The model has now been fixed such that it runs in PCEnv and COR and can recreate the published results. Units have been checked and are all correct and are consistent.
Some extra equations have been added to define differential expressions as variables to allow them to be graphed. No changes to the guts of the model have been made.
The model has now been fixed such that it runs in PCEnv and COR and can recreate the published results. Units have been checked and are all correct and are consistent.
This is the CellML description of Cui and Kaandorp's 2006 mathematical model of calcium homeostasis in yeast cells.

Component m
  values: m = 0 micromolar, kM_plus = 500 fourth order rate constant, kM_minus = 100 first order rate constant, CaMtotal = 25 micromolar
  d(m)/dtime = kM_plus * (CaMtotal - m) * x^3 - kM_minus * m
  dmdt = kM_plus * (CaMtotal - m) * x^3 - kM_minus * m
Component z
  values: z = 1e-08 micromolar, kN_plus = 5 second order rate constant, kN_minus = 5 first order rate constant, CaNtotal = 25 micromolar
  d(z)/dtime = kN_plus * (CaNtotal - z) * m - kN_minus * z
  dzdt = kN_plus * (CaNtotal - z) * m - kN_minus * z
Component h
  values: h = 0, d = 0.4 first order rate constant, f = 0.1 first order rate constant
  d(h)/dtime = d * phi * 1 / z * (1 - h) - f * (1 - phi * 1 / z) * h
Component phi
  phi = 1 / (1 + L0 * ((lamda * y)^(N + 1) - 1) / ((lamda * y - 1) * (y - 1) / (y^(N + 1) - 1)))
Component psi
  psi = (1 + L0) / ((y^(N + 1) - 1) / (y - 1) + L0 * ((lamda * y)^(N + 1) - 1) / (lamda * y - 1))
Component x
  values: x = 0 micromolar, Vx = 1000 flux, Kx = 500 micromolar, V1 = 30000 flux, K1 = 4.3 micromolar, V2 = 100 flux, K2 = 0.1 micromolar, V3 = 10000 flux, K3 = 100 micromolar, kc = 10, alpha = 0.006 first order rate constant, Caex = 1 micromolar
  d(x)/dtime = Vx * Caex / (Kx + Caex) - (h * psi * 1 / z * V2 * x / (K2 + x) + 1 / (1 + kc * z) * V3 * x / (K3 + x) + alpha * x)
  dxdt = Vx * Caex / (Kx + Caex) - (h * psi * 1 / z * V1 * x / (K1 + x) + h * psi * 1 / z * V2 * x / (K2 + x) + 1 / (1 + kc * z) * V3 * x / (K3 + x) + alpha * x)
Component model_parameters
  values: N = 13, lamda = 5
  L0 = 10^((-N) / 2)
  y = 1 / z